Curated chemical-gene interactions, Comparative Toxicogenomics Database
Organism: Oncorhynchus mykiss

The compound affects the expression of mRNA:
- ALPHATUB84D, AOX1, ARL6IP1, CSRP2, CYP11B, CYP17A1, FOXF1, GSTA, HSD17B6, KIDINS220, LAMB1, LIM2, P4HB, PLTP, RSPH1, RSPH3, RSPH9, TBX1, TEKT1, VTG1 (PMID 26379055)
- COX2, HSD17B1 (PMID 17215170)

The compound results in increased expression of mRNA:
- FABP3, NME2, PPIB, TOB1A, VTG2, ZP2, ZP3 (PMID 17555559)
- APOA-IV3, AR, FADS2 (PMID 16488489)
- ESR1 (PMID 17089724)
- SNAP91 (PMID 18084045)
- VTG1 (PMID 17215170)

The compound results in decreased expression of mRNA:
- APOB, APOC2, CYP1A3, FABP1 (PMID 16488489)
- CYP11A1, CYP11B1, CYP17A1, HSD3B (PMID 15858796)
- ACTB (PMID 17215170)
- ALB (PMID 18084045)
- FABP10A (PMID 17555559)

The compound binds to protein:
- ER (PMID 16398133)
- ESR1 (PMID 11162928)
- SHBG (PMID 11792437)

The compound results in increased activity of protein:
- ESR1 (PMID 11331656)

Interactions in context:
- the compound inhibits the reaction [lipopolysaccharide, Escherichia coli O111 B4 results in increased expression of IL1B mRNA] (PMID 33542403)

Effects on cell and tissue processes:
- [bisphenol A co-treated with the compound co-treated with 6,7-dihydro-1,1,2,3,3-pentamethyl-4-(5H)indanone co-treated with galaxolide] results in increased cell death, in Gonads, Cell Line (PMID 22718253)
- [the compound co-treated with bisphenol A] results in increased cell death, in Gonads, Cell Line (PMID 22718253)
- the compound results in increased cell death, in Gonads, Cell Line (PMID 22718253)
- [bisphenol A co-treated with the compound co-treated with 6,7-dihydro-1,1,2,3,3-pentamethyl-4-(5H)indanone co-treated with galaxolide] results in decreased cell growth, in Gonads, Cell Line (PMID 22718253)
- [the compound co-treated with bisphenol A] results in decreased cell growth, in Gonads, Cell Line (PMID 22718253)
- the compound results in decreased cell growth, in Gonads, Cell Line (PMID 22718253)
- the compound inhibits the reaction [[lipopolysaccharide, Escherichia coli O111 B4 results in increased leukocyte activation] which results in increased expression of IL1B mRNA], in Head Kidney, Leukocytes (PMID 33542403)
- the compound inhibits the reaction [[lipopolysaccharide, Escherichia coli O111 B4 results in increased leukocyte activation] which results in increased phagocytosis], in Head Kidney, Leukocytes (PMID 33542403)
- the compound inhibits the reaction [[[lipopolysaccharide, Escherichia coli O111 B4 results in increased leukocyte activation] which results in increased reactive oxygen species metabolic process] which results in increased abundance of Reactive Oxygen Species], in Head Kidney, Leukocytes (PMID 33542403)
- the compound results in decreased phagocytosis, in Head Kidney, Leukocytes (PMID 33542403)
- [the compound co-treated with bisphenol A] results in increased reactive oxygen species biosynthetic process, in Gonads, Cell Line (PMID 22718253)
- the compound affects reactive oxygen species metabolic process, in Head Kidney, Leukocytes (PMID 33542403)
- [the compound affects reactive oxygen species metabolic process] which results in decreased abundance of Reactive Oxygen Species, in Head Kidney, Leukocytes (PMID 33542403)
- the compound affects sex differentiation (PMID 26379055)

Compound: Ethinyl Estradiol (MeSH D004997)
